Ortholog: Bax protein
KEGG ortholog K03796
Symbol: bax

Functional classification
* KEGG Orthology (KO) > Not Included in Pathway or Brite > Poorly characterized > General function prediction only

Genes in model organisms
* Escherichia coli K-12 MG1655: bax

Cross-references
* COG: COG2992
* CAZy: GH73
